Glycan: (GlcNAc)2 (Man)5 (Asn)1
KEGG glycan G00012

Properties
* Mass: 1217.1 (Asn)
* Composition: (GlcNAc)2 (Man)5 (Asn)1

Reactions
* G00011 + 4 H2O <=> G00012 + 4 D-Mannose (R05982)
* UDP-N-acetyl-D-glucosamine + G00012 <=> UDP + G00013 (R05983, EC 2.4.1.101)

Pathways
* N-Glycan biosynthesis (map00510)
* Various types of N-glycan biosynthesis (map00513)
* Metabolic pathways (map01100)
* Protein processing in endoplasmic reticulum (map04141)

Modules
* N-glycan precursor trimming (M00073)
* N-glycan biosynthesis, high-mannose type (M00074)

Orthologs
* alpha-1,3-mannosyl-glycoprotein beta-1,2-N-acetylglucosaminyltransferase [EC:2.4.1.101] (K00726)
* mannosyl-oligosaccharide alpha-1,2-mannosidase [EC:3.2.1.113] (K01230)

Cross-references
* CCSD:  1401 1416 1418 1419 1421 1422 1423 1424 2780 2783 3832 3833
* 4347 4633 5053 5964 5985 6016 6220 6221 7531 7532 7533 7534
* 7536 7537 7538 7539 7540 7541 7542 7543 7544 7547 7548 7549
* 7551 7552 7553 7554 7555 7556 7557 7558 7559 7560 7561 7562
* 7563 7564 7565 7566 7567 7568 7569 7570 8524 9021 9837 11439
* 11854 12343 13814 15704 16827 21760 22017 22615 24629 25195
* 25487 25613 30787 31281 33051 33560 33973 34642 36232 38413
* 38458 38694 41429 41471 41482 41786 41788 42023 43562 43664
* 44910 45832 46669 46712 50778
* GlycomeDB: 234
* JCGGDB: JCGG-STR014426

References
* Dell A et al. Structural analysis of the oligosaccharides derived from glycodelin, a human glycoprotein with potent immunosuppressive and contraceptive activities. J Biol Chem 270:24116-26 (1995) PMID:7592613
* Ikeda K et al. Localization of N-linked carbohydrate chains in glycoprotein ZPA of the bovine egg zona pellucida. Eur J Biochem 269:4257-66 (2002) PMID:12199704
